A lipid-related gene of Macaca mulatta (LIPID MAPS Proteome Database).

Together, these records describe PDHX, pyruvate dehydrogenase complex, component X (Macaca mulatta).